A logical model


Species
- CDK1: levels 0-1
- CDK2: levels 0-1
- Proliferation: levels 0-1
- CASP3: levels 0-1
- BCL2: levels 0-1
- Apoptosis: levels 0-1
- ATR: levels 0-1
- ATM: levels 0-1
- RS: levels 0-1. It seems that this node only needs the activation from CDC6... We have to think more of the way to better parameterized this node...
- Mitotic_Catastrophe: levels 0-1
- NFkB: levels 0-1
- LEF1: levels 0-1
- Survival: levels 0-1
- FGFR: levels 0-1; fixed
- EGF: levels 0-1; fixed
- TGFb: levels 0-1; fixed
- DSB_SSB: levels 0-1
- RAS: levels 0-1
- EGFR: levels 0-1
- SOS1: levels 0-1
- BRAF: levels 0-1
- ERK_1_2: levels 0-1
- MEK_1_2: levels 0-1
- p38: levels 0-1
- TP53: levels 0-1
- TAK1: levels 0-1
- CHEK1: levels 0-1
- MK2: levels 0-1
- CDC25B_C: levels 0-1
- CHEK2: levels 0-1
- CDC25A: levels 0-1
- CDK4_6: levels 0-1
- MYC: levels 0-1
- CDKN1A: levels 0-1
- Wnt: levels 0-1; fixed
- JNK: levels 0-1
- AKT: levels 0-1
- MTORC1: levels 0-1
- p21: levels 0-1
- GSK3B: levels 0-1
- CHUK: levels 0-1
- STAT3: levels 0-1
- S6: levels 0-1
- PI3K: levels 0-1
- MTORC2: levels 0-1
- IFNAR: levels 0-1
- NLK: levels 0-1
- IkB: levels 0-1
- CASP8: levels 0-1
- TRAF6: levels 0-1
- SMAD4: levels 0-1
- CDC6: levels 0-1
- bCAT: levels 0-1
- JUN: levels 0-1
- TNF: levels 0-1; fixed
- IRAK4: levels 0-1
- IKK: levels 0-1
- IL6: levels 0-1; fixed
- JAK: levels 0-1
- PTPN1: levels 0-1
- BCL2L11: levels 0-1
- FOXO1: levels 0-1
- IFNA: levels 0-1; fixed
- FADD: levels 0-1
- PDK1: levels 0-1
- IL1R1: levels 0-1; fixed
- MYD88: levels 0-1
- DNA_repair: levels 0-1
- PLK1: levels 0-1
- PKMYT1: levels 0-1

Logical rules
- CDK1: level 1 if active inputs are exactly {CDC25A, CDK2}; level 1 if active inputs are exactly {CDC25B_C, CDK2}; level 1 if active inputs are exactly {CDC25B_C, CDC25A, CDK2}; otherwise 0
   inputs: CDC25B_C (activates), CDC25A (activates), CDK2 (activates), PKMYT1 (inhibits)
- CDK2: level 1 if (CDC25A or CDK4_6) and not CDKN1A and not p21; otherwise 0
   inputs: p21 (inhibits), CDK4_6 (activates), MYC (activates), CDC25A (activates), CDKN1A (inhibits)
- Proliferation: level 1 if active inputs are exactly {CDK2}; level 1 if active inputs are exactly {CDK1}; level 1 if active inputs are exactly {CDK1, CDK2}; otherwise 0
   inputs: CDK1 (activates), CDK2 (activates)
- CASP3: level 1 if active inputs are exactly {CASP8}; level 1 if active inputs are exactly {TP53}; level 1 if active inputs are exactly {TP53, CASP8}; otherwise 0
   inputs: CASP8 (activates), AKT (inhibits), TP53 (activates), p38 (inhibits)
- BCL2: level 1 if active inputs are exactly {JNK}; level 1 if active inputs are exactly {ERK_1_2}; level 1 if active inputs are exactly {ERK_1_2, JNK}; otherwise 0
   inputs: BCL2L11 (inhibits), ERK_1_2 (activates), JNK (activates)
- Apoptosis: level 1 if active inputs are exactly {CASP3}; otherwise 0
   inputs: BCL2 (inhibits), CASP3 (activates)
- ATR: level 1 if active inputs are exactly {DSB_SSB}; otherwise 0
   inputs: DSB_SSB (activates)
- ATM: level 1 if active inputs are exactly {DSB_SSB}; otherwise 0
   inputs: DSB_SSB (activates)
- RS: level 1 if active inputs are exactly {CDC6}; otherwise 0
   inputs: CDC6 (activates), CHEK1 (inhibits)
- Mitotic_Catastrophe: level 1 if (CDK1 or CDK2) and DSB_SSB and RS; otherwise 0
   inputs: DSB_SSB (activates), CDK1 (activates), RS (activates), CDK2 (activates)
- NFkB: level 1 if active inputs are exactly {NLK}; level 1 if active inputs are exactly {GSK3B}; level 1 if active inputs are exactly {GSK3B, NLK}; level 1 if active inputs are exactly {AKT}; level 1 if active inputs are exactly {AKT, NLK}; level 1 if active inputs are exactly {AKT, GSK3B}; level 1 if active inputs are exactly {AKT, GSK3B, NLK}; otherwise 0
   inputs: GSK3B (activates), AKT (activates), NLK (activates), CHUK (inhibits), IkB (inhibits)
- LEF1: level 1 if active inputs are exactly {bCAT}; level 1 if active inputs are exactly {SMAD4}; level 1 if active inputs are exactly {SMAD4, bCAT}; otherwise 0
   inputs: bCAT (activates), SMAD4 (activates), NLK (inhibits)
- Survival: level 1 if active inputs are exactly {LEF1}; level 1 if active inputs are exactly {NFkB}; level 1 if active inputs are exactly {BCL2}; level 1 if active inputs are exactly {NFkB, LEF1}; level 1 if active inputs are exactly {BCL2, LEF1}; level 1 if active inputs are exactly {BCL2, NFkB}; level 1 if active inputs are exactly {BCL2, NFkB, LEF1}; otherwise 0
   inputs: BCL2 (activates), NFkB (activates), LEF1 (activates)
- DSB_SSB: level 1 if active inputs are exactly {DSB_SSB}; level 1 if active inputs are exactly {CDK2}; level 1 if active inputs are exactly {DSB_SSB, CDK2}; otherwise 0
   inputs: DSB_SSB (activates), CDK2 (activates), DNA_repair (inhibits)
- RAS: level 1 if SOS1 or RAS or FGFR or EGFR; otherwise 0
   inputs: FGFR (activates), EGFR (activates), SOS1 (activates), RAS (activates)
- EGFR: level 1 if active inputs are exactly {EGF}; otherwise 0
   inputs: EGF (activates), ERK_1_2 (inhibits)
- SOS1: level 1 if active inputs are exactly {IL6}; otherwise 0
   inputs: IL6 (activates)
- BRAF: level 1 if active inputs are exactly {RAS}; level 1 if active inputs are exactly {RAS, BRAF}; otherwise 0
   inputs: ERK_1_2 (inhibits), RAS (activates), BRAF (activates)
- ERK_1_2: level 1 if active inputs are exactly {MEK_1_2}; otherwise 0
   inputs: MEK_1_2 (activates), p38 (inhibits)
- MEK_1_2: level 1 if active inputs are exactly {BRAF}; otherwise 0
   inputs: BRAF (activates)
- p38: level 1 if active inputs are exactly {MEK_1_2, TAK1, DSB_SSB}; otherwise 0
   inputs: TAK1 (activates), DSB_SSB (activates), MEK_1_2 (activates), TP53 (inhibits)
- TP53: level 1 if active inputs are exactly {CHEK1, CHEK2}; otherwise 0
   inputs: AKT (inhibits), CHEK1 (activates), CHEK2 (activates)
- TAK1: level 1 if active inputs are exactly {TRAF6}; level 1 if active inputs are exactly {Wnt}; level 1 if active inputs are exactly {Wnt, TRAF6}; level 1 if active inputs are exactly {TGFb}; level 1 if active inputs are exactly {TGFb, TRAF6}; level 1 if active inputs are exactly {TGFb, Wnt}; level 1 if active inputs are exactly {TGFb, Wnt, TRAF6}; otherwise 0
   inputs: Wnt (activates), TGFb (activates), TRAF6 (activates)
- CHEK1: level 1 if active inputs are exactly {ATR}; otherwise 0
   inputs: ATR (activates), PLK1 (inhibits)
- MK2: level 1 if active inputs are exactly {p38}; otherwise 0
   inputs: p38 (activates)
- CDC25B_C: level 1 if active inputs are exactly {CDK1}; otherwise 0
   inputs: CDK1 (activates), CHEK1 (inhibits), MK2 (inhibits)
- CHEK2: level 1 if active inputs are exactly {ATM}; level 1 if active inputs are exactly {PLK1}; otherwise 0
   inputs: ATM (activates), PLK1 (activates)
- CDC25A: level 1 if active inputs are exactly {}; otherwise 0
   inputs: CHEK1 (inhibits), MK2 (inhibits), CHEK2 (inhibits)
- CDK4_6: level 1 if active inputs are exactly {STAT3}; level 1 if active inputs are exactly {p38}; level 1 if active inputs are exactly {MYC}; level 1 if active inputs are exactly {p38, STAT3}; level 1 if active inputs are exactly {p38, MYC}; level 1 if active inputs are exactly {STAT3, MYC}; level 1 if active inputs are exactly {STAT3, p38, MYC}; otherwise 0
   inputs: STAT3 (activates), GSK3B (inhibits), MYC (activates), CHUK (inhibits), p38 (activates)
- MYC: level 1 if (ERK_1_2 or LEF1 or PLK1 or AKT) and not SMAD4; otherwise 0
   inputs: AKT (activates), MYC (activates), SMAD4 (inhibits), ERK_1_2 (activates), LEF1 (activates), PLK1 (activates)
- CDKN1A: level 1 if active inputs are exactly {SMAD4}; level 1 if active inputs are exactly {TP53}; level 1 if active inputs are exactly {TP53, SMAD4}; otherwise 0
   inputs: MYC (inhibits), SMAD4 (activates), TP53 (activates)
- JNK: level 1 if active inputs are exactly {Wnt}; level 1 if active inputs are exactly {TAK1}; level 1 if active inputs are exactly {TAK1, Wnt}; level 1 if active inputs are exactly {ERK_1_2}; level 1 if active inputs are exactly {ERK_1_2, Wnt}; level 1 if active inputs are exactly {ERK_1_2, TAK1}; level 1 if active inputs are exactly {ERK_1_2, TAK1, Wnt}; otherwise 0
   inputs: TAK1 (activates), Wnt (activates), ERK_1_2 (activates), p38 (inhibits)
- AKT: level 1 if active inputs are exactly {PI3K, MTORC2}; otherwise 0
   inputs: PI3K (activates), TP53 (inhibits), CASP3 (inhibits), MTORC2 (activates)
- MTORC1: level 1 if active inputs are exactly {AKT}; otherwise 0
   inputs: AKT (activates)
- p21: level 1 if active inputs are exactly {TP53}; otherwise 0
   inputs: AKT (inhibits), MYC (inhibits), TP53 (activates)
- GSK3B: level 1 if active inputs are exactly {}; otherwise 0
   inputs: AKT (inhibits), p38 (inhibits)
- CHUK: level 1 if active inputs are exactly {AKT}; otherwise 0
   inputs: TAK1 (inhibits), AKT (activates)
- STAT3: level 1 if active inputs are exactly {JAK}; level 1 if active inputs are exactly {MTORC1}; level 1 if active inputs are exactly {MTORC1, JAK}; level 1 if active inputs are exactly {JNK}; level 1 if active inputs are exactly {JNK, JAK}; level 1 if active inputs are exactly {JNK, MTORC1}; level 1 if active inputs are exactly {JNK, MTORC1, JAK}; level 1 if active inputs are exactly {TGFb}; level 1 if active inputs are exactly {TGFb, JAK}; level 1 if active inputs are exactly {TGFb, MTORC1}; level 1 if active inputs are exactly {TGFb, MTORC1, JAK}; level 1 if active inputs are exactly {TGFb, JNK}; level 1 if active inputs are exactly {TGFb, JNK, JAK}; level 1 if active inputs are exactly {TGFb, JNK, MTORC1}; level 1 if active inputs are exactly {TGFb, JNK, MTORC1, JAK}; otherwise 0
   inputs: PTPN1 (inhibits), JAK (activates), TGFb (activates), MTORC1 (activates), JNK (activates)
- S6: level 1 if active inputs are exactly {MTORC1}; otherwise 0
   inputs: MTORC1 (activates)
- PI3K: level 1 if active inputs are exactly {IFNAR}; level 1 if active inputs are exactly {EGFR}; level 1 if active inputs are exactly {EGFR, IFNAR}; level 1 if active inputs are exactly {RAS}; level 1 if active inputs are exactly {TGFb}; level 1 if active inputs are exactly {RAS, IFNAR}; level 1 if active inputs are exactly {RAS, EGFR}; level 1 if active inputs are exactly {RAS, EGFR, IFNAR}; level 1 if active inputs are exactly {TGFb, IFNAR}; level 1 if active inputs are exactly {TGFb, EGFR}; level 1 if active inputs are exactly {TGFb, EGFR, IFNAR}; level 1 if active inputs are exactly {TGFb, RAS}; level 1 if active inputs are exactly {TGFb, RAS, IFNAR}; level 1 if active inputs are exactly {TGFb, RAS, EGFR}; level 1 if active inputs are exactly {TGFb, RAS, EGFR, IFNAR}; otherwise 0
   inputs: EGFR (activates), RAS (activates), TGFb (activates), IFNAR (activates)
- MTORC2: level 1 if active inputs are exactly {PI3K}; otherwise 0
   inputs: PI3K (activates), S6 (inhibits)
- IFNAR: level 1 if active inputs are exactly {IFNA}; otherwise 0
   inputs: IFNA (activates)
- NLK: level 1 if active inputs are exactly {TAK1}; otherwise 0
   inputs: TAK1 (activates)
- IkB: level 1 if active inputs are exactly {}; level 1 if active inputs are exactly {IkB}; level 1 if active inputs are exactly {CASP3}; level 1 if active inputs are exactly {CASP3, IkB}; level 1 if active inputs are exactly {CASP3, IkB, IKK}; otherwise 0
   inputs: IKK (inhibits), CASP3 (activates), IkB (activates)
- CASP8: level 1 if active inputs are exactly {FADD}; otherwise 0
   inputs: FADD (activates)
- TRAF6: level 1 if active inputs are exactly {IRAK4}; level 1 if active inputs are exactly {TNF}; level 1 if active inputs are exactly {TNF, IRAK4}; otherwise 0
   inputs: IRAK4 (activates), TNF (activates)
- SMAD4: level 1 if active inputs are exactly {ERK_1_2}; level 1 if active inputs are exactly {TGFb}; level 1 if active inputs are exactly {TGFb, ERK_1_2}; otherwise 0
   inputs: ERK_1_2 (activates), TGFb (activates), PDK1 (inhibits)
- CDC6: level 1 if BRAF and MYC; otherwise 0
   inputs: MYC (activates), RAS (activates), BRAF (activates)
- bCAT: level 1 if active inputs are exactly {Wnt}; otherwise 0
   inputs: Wnt (activates), GSK3B (inhibits)
- JUN: level 1 if active inputs are exactly {JNK}; level 1 if active inputs are exactly {ERK_1_2}; level 1 if active inputs are exactly {ERK_1_2, JNK}; otherwise 0
   inputs: GSK3B (inhibits), ERK_1_2 (activates), JNK (activates)
- IRAK4: level 1 if active inputs are exactly {MYD88}; otherwise 0
   inputs: MYD88 (activates)
- IKK: level 1 if active inputs are exactly {TAK1}; otherwise 0
   inputs: TAK1 (activates)
- JAK: level 1 if active inputs are exactly {IL6}; level 1 if active inputs are exactly {IFNAR}; level 1 if active inputs are exactly {IFNAR, IL6}; otherwise 0
   inputs: IL6 (activates), IFNAR (activates)
- PTPN1: level 1 if active inputs are exactly {EGFR}; otherwise 0
   inputs: EGFR (activates)
- BCL2L11: level 1 if active inputs are exactly {FOXO1}; otherwise 0
   inputs: FOXO1 (activates)
- FOXO1: level 1 if active inputs are exactly {}; otherwise 0
   inputs: AKT (inhibits), IKK (inhibits)
- FADD: level 1 if active inputs are exactly {TNF}; otherwise 0
   inputs: TNF (activates)
- PDK1: level 1 if active inputs are exactly {PI3K}; otherwise 0
   inputs: PI3K (activates)
- MYD88: level 1 if active inputs are exactly {IL1R1}; otherwise 0
   inputs: IL1R1 (activates)
- DNA_repair: level 1 if active inputs are exactly {TP53}; otherwise 0
   inputs: TP53 (activates)
- PLK1: otherwise 0
   inputs: MK2 (activates)
- PKMYT1: level 1 if active inputs are exactly {JNK}; otherwise 0
   inputs: PLK1 (inhibits), JNK (activates)

This is CRC_model_20230321 (GINsim logical model, repository saran-pankaew/CRC_model).